slc33a1 (ZFIN:ZDB-GENE-040426-1241)
Organism: Danio rerio
Type: Gene Ontology causal activity model

Annotated activities:
- slc33a1 acts causally upstream of or within central nervous system neuron axonogenesis [PMID 19061983]
- slc33a1 acts causally upstream of or within negative regulation of BMP signaling pathway [PMID 25402622]